pyruvate decarboxylase
KEGG ortholog K01568
Symbol: PDC, pdc
EC: 4.1.1.1

[Reactions catalysed]
Pyruvate + Thiamin diphosphate <=> 2-(alpha-Hydroxyethyl)thiamine diphosphate + CO2 (R00014)
Acetaldehyde + Thiamin diphosphate <=> 2-(alpha-Hydroxyethyl)thiamine diphosphate (R00755)

[Pathways]
Glycolysis / Gluconeogenesis (map00010)
Metabolic pathways (map01100)
Biosynthesis of secondary metabolites (map01110)

[Functional classification]
Enzymes > 4. Lyases > 4.1  Carbon-carbon lyases > 4.1.1  Carboxy-lyases > 4.1.1.1  pyruvate decarboxylase

[Genes in model organisms]
Saccharomyces cerevisiae (budding yeast): THI3, PDC6, PDC1, PDC5
Arabidopsis thaliana (thale cress): AT4G33070, AT5G01320, PDC3, PDC2
Schizosaccharomyces pombe (fission yeast): pdc101, pdc102, pdc201, pdc202
Oryza sativa japonica (Japanese rice): 4324066, PDC, 4339068

[Cross-references]
COG: COG3961
GO: 0004737

[References]
Neale AD et al. Nucleotide sequence of the pyruvate decarboxylase gene from Zymomonas mobilis. Nucleic Acids Res 15:1753-61 (1987) PMID:3029726
